Regulon: ScrR regulon
Organism: Lactobacillus acidophilus NCFM
Source: RegPrecise 3
Regulator type: Transcription factor
Regulation mode: repressor
Size: 3 genes in 2 operons
Method: comparative genomics reconstruction; positions are relative to the first gene's start codon
Biological process: Sucrose utilization
Effector: Sucrose-6-phosphate
Regulator family: LacI
Regulator locus tag: LBA0399
Regulog: ScrR - Lactobacillaceae

Regulated operons:
Operon scrB-scrR
  Sites: TATGTCAATCGTTTGACACA at -168 (score 6.4); TATGATAAACGTTTGACACA at -80 (score 6.2)
  scrB (LBA0400): Sucrose-6-phosphate hydrolase (EC 3.2.1.26)
  scrR (LBA0399): Sucrose utilization transcriptional regulator ScrR, LacI family
Operon scrA
  Sites: TGTGTCAAACGTTTATCATA at -174 (score 6.1); TGTGTCAAACGATTGACATA at -86 (score 6.5)
  scrA (LBA0401): Sucrose-specific PTS system, EIIABC component (EC 2.7.1.69)
